ModelSEED model template for human. Each reaction is followed by the functional roles that bring it into a model.

UDP-glucose + IdB 1027 <=> UDP + Cyanidin 3-O-glucoside (rxn04390; conditional)
Malonyl-CoA + Cyanidin 3-O-glucoside <=> CoA + Cyanidin-3-(6'-malonylglucoside) (rxn04632; conditional)
Malonyl-CoA + Cyanidin-3-(6'-malonylglucoside) <=> CoA + Cyanidin 3-O-3'',6''-O-dimalonylglucoside (rxn07675; conditional)
Malonyl-CoA + Bisdemalonylsalvianin <=> CoA + Monodemalonylsalvianin (rxn04614; conditional)
Malonyl-CoA + Monodemalonylsalvianin <=> CoA + Salvianin (rxn04615; conditional)
Malonyl-CoA + Delphinidin 3-O-(6-O-malonyl-beta-D-glucoside) <=> CoA + Delphinidin 3-O-3'',6''-O-dimalonylglucoside (rxn07676; conditional)
Malonyl-CoA + Shisonin <=> CoA + Malonylshisonin (rxn07700; conditional)
UDP-glucose + Delphin <=> UDP + H+ + Delphinidin 3,5,3'-triglucoside (rxn07702; conditional)
UDP-glucose + Delphinidin 3-O-(6-O-malonyl-beta-D-glucoside) <=> UDP + H+ + Delphinidin 3-O-(6''-O-malonyl)-beta-glucoside-3'-O-beta-glucoside (rxn07703; conditional)
UDP-glucose + Delphinidin 3-O-(6''-O-malonyl)-beta-glucoside-3'-O-beta-glucoside <=> UDP + H+ + Ternatin C5 (rxn07704; conditional)
UDP-L-rhamnose + Cyanidin 3-O-glucoside <=> UDP + H+ + Cyanidin 3-O-rutinoside (rxn04633; conditional)
UDP-glucose + Cyanidin 3-O-rutinoside <=> UDP + H+ + Cyanidin 3-O-rutinoside 5-O-beta-D-glucoside (rxn04634; conditional)
UDP-glucose + Cyanidin 3-O-glucoside <=> UDP + H+ + Cyanin (rxn07113; conditional)
UDPglucuronate + Cyanidin-3-(6'-malonylglucoside) <=> UDP + H+ + Cyanidin-3-O-(6''-O-malonyl-2''-O-glucuronyl)glucoside (rxn07722; conditional)
UDPglucuronate + Cyanidin 3-O-glucoside <=> UDP + H+ + Cyanidin 3-O-(2-O-beta-D-glucuronosyl)-beta-D-glucoside (rxn16479; gapfilling)

The pathway above is Anthocyanin biosynthesis.